Pathway: tricarboxylic acid cycle
Organism: Acidithiobacillus ferrooxidans (strain ATCC 23270 / DSM 14882 / CIP 104768 / NCIMB 8455) (Ferrobacillus ferrooxidans (strain ATCC 23270))

Class: Carbohydrate metabolism

Sub-pathway: succinate from succinyl-CoA (ligase route)
Step 1 of 1: Succinate--CoA ligase [ADP-forming] subunit beta, gene sucC (AFE_0425), UniProt B7J4G8, EC 6.2.1.5
  succinyl-CoA + ADP + phosphate => succinate + ATP + CoA [RHEA:17661]
  succinyl-CoA + GDP + phosphate => GTP + succinate + CoA [RHEA:22120]
  Cofactors: Mg(2+)
  Function: Succinyl-CoA synthetase functions in the citric acid cycle (TCA), coupling the hydrolysis of succinyl-CoA to the synthesis of either ATP or GTP and thus represents the only step of substrate-level phosphorylation in the TCA. The beta subunit provides nucleotide specificity of the enzyme and binds the substrate succinate, while the binding sites for coenzyme A and phosphate are found in the alpha subunit.
  Evidence for the pathway: by sequence model
